Candidate Homo sapiens genes, from OCR of the figure and alias matching: NRP1, MAOA, HIF1A, VEGFA, CDH1, TWIST1

Caption: MAOA induces EMT by generating ROS that inhibit PHD activity and stabilizing HIF1α. Stimuli, such as hypoxia, can exacerbate MAOA-mediated production of ROS. MAOA further mediates the activation of VEGF-A/NRP1 signaling to upregulate the AKT/FOXO1 pathway, which results in the nuclear export of transcription repressor FOXO1 to activate nuclear TWIST1 expression. Together, increased MAOA expression promotes EMT, hypoxia, and ROS production, which in concert drive PCa tumorigenesis, progression, and metastasis.
Paper: Monoamine oxidase A mediates prostate tumorigenesis and cancer metastasis. Jason Boyang Wu, et al. J Clin Invest. 2014 Jul 1;124(7):2891-2908. PMC4071401, F11
Pathway figure: Monoamine oxidase A mediates prostate tumorigenesis and cancer metastasis
